CHST2: pathway-derived functional interactions
Reactome functional interaction network. Organism: Homo sapiens.

CHST2 acts on [catalysis] ACAN, FMOD, KERA, LUM, OGN, OMD, PRELP.